IMP biosynthesis via de novo pathway in Bacillus subtilis (strain 168)

Class: Purine metabolism

Sub-pathway: N(1)-(5-phospho-D-ribosyl)glycinamide from 5-phospho-alpha-D-ribose 1-diphosphate
Step 1 of 2: Amidophosphoribosyltransferase, gene purF (BSU06490), UniProt P00497, EC 2.4.2.14
  5-phospho-beta-D-ribosylamine + L-glutamate + diphosphate = 5-phospho-alpha-D-ribose 1-diphosphate + L-glutamine + H2O [RHEA:14905] PMID:6794613
  Cofactors: Mg(2+), [4Fe-4S] cluster
  Regulation: Allosterically regulated; subject to end product regulation by purine nucleotides.
  Evidence for the pathway: by sequence model
Step 2 of 2: Phosphoribosylamine--glycine ligase, gene purD (BSU06530), UniProt P12039, EC 6.3.4.13
  5-phospho-beta-D-ribosylamine + glycine + ATP = N(1)-(5-phospho-beta-D-ribosyl)glycinamide + ADP + phosphate + H(+) [RHEA:17453]
  Cofactors: Mg(2+), Mn(2+)
  Evidence for the pathway: by sequence model

Sub-pathway: N(2)-formyl-N(1)-(5-phospho-D-ribosyl)glycinamide from N(1)-(5-phospho-D-ribosyl)glycinamide (10-formyl THF route)
Step 1 of 1: Phosphoribosylglycinamide formyltransferase, gene purN (BSU06510), UniProt P12040, EC 2.1.2.2
  N(1)-(5-phospho-beta-D-ribosyl)glycinamide + (6R)-10-formyltetrahydrofolate = N(2)-formyl-N(1)-(5-phospho-beta-D-ribosyl)glycinamide + (6S)-5,6,7,8-tetrahydrofolate + H(+) [RHEA:15053]
  Function: Catalyzes the transfer of a formyl group from 10-formyltetrahydrofolate to 5-phospho-ribosyl-glycinamide (GAR), producing 5-phospho-ribosyl-N-formylglycinamide (FGAR) and tetrahydrofolate.
  Evidence for the pathway: by sequence model

Sub-pathway: N(2)-formyl-N(1)-(5-phospho-D-ribosyl)glycinamide from N(1)-(5-phospho-D-ribosyl)glycinamide (formate route)
Step 1 of 1: Formate-dependent phosphoribosylglycinamide formyltransferase, gene purT (BSU02230), UniProt P39771, EC 6.3.1.21
  N(1)-(5-phospho-beta-D-ribosyl)glycinamide + formate + ATP => N(2)-formyl-N(1)-(5-phospho-beta-D-ribosyl)glycinamide + ADP + phosphate + H(+) [RHEA:24829]
  Evidence for the pathway: by sequence model

Sub-pathway: 5-amino-1-(5-phospho-D-ribosyl)imidazole from N(2)-formyl-N(1)-(5-phospho-D-ribosyl)glycinamide
Step 1 of 2: Phosphoribosylformylglycinamidine synthase subunit PurL, gene purL (BSU06480), UniProt P12042, EC 6.3.5.3
  N(2)-formyl-N(1)-(5-phospho-beta-D-ribosyl)glycinamide + L-glutamine + ATP + H2O = 2-formamido-N(1)-(5-O-phospho-beta-D-ribosyl)acetamidine + L-glutamate + ADP + phosphate + H(+) [RHEA:17129] PMID:15301530
  L-glutamine + H2O = L-glutamate + NH4(+) [RHEA:15889] PMID:15301530
  Location: Cytoplasm
  Evidence for the pathway: by sequence model
Step 1 of 2: Phosphoribosylformylglycinamidine synthase subunit PurQ, gene purQ (BSU06470), UniProt P12041, EC 6.3.5.3, 3.5.1.2
  N(2)-formyl-N(1)-(5-phospho-beta-D-ribosyl)glycinamide + L-glutamine + ATP + H2O = 2-formamido-N(1)-(5-O-phospho-beta-D-ribosyl)acetamidine + L-glutamate + ADP + phosphate + H(+) [RHEA:17129] PMID:15301530
  L-glutamine + H2O = L-glutamate + NH4(+) [RHEA:15889] PMID:15301530
  Location: Cytoplasm
  Evidence for the pathway: by sequence model
Step 1 of 2: Phosphoribosylformylglycinamidine synthase subunit PurS, gene purS (BSU06460), UniProt P12049, EC 6.3.5.3
  N(2)-formyl-N(1)-(5-phospho-beta-D-ribosyl)glycinamide + L-glutamine + ATP + H2O = 2-formamido-N(1)-(5-O-phospho-beta-D-ribosyl)acetamidine + L-glutamate + ADP + phosphate + H(+) [RHEA:17129] PMID:15301530
  Location: Cytoplasm
  Evidence for the pathway: by sequence model
Step 2 of 2: Phosphoribosylformylglycinamidine cyclo-ligase, gene purM (BSU06500), UniProt P12043, EC 6.3.3.1
  2-formamido-N(1)-(5-O-phospho-beta-D-ribosyl)acetamidine + ATP = 5-amino-1-(5-phospho-beta-D-ribosyl)imidazole + ADP + phosphate + H(+) [RHEA:23032]
  Location: Cytoplasm

Sub-pathway: 5-amino-1-(5-phospho-D-ribosyl)imidazole-4-carboxylate from 5-amino-1-(5-phospho-D-ribosyl)imidazole (N5-CAIR route)
Step 1 of 2: N5-carboxyaminoimidazole ribonucleotide synthase, gene purK (BSU06430), UniProt P12045, EC 6.3.4.18
  5-amino-1-(5-phospho-beta-D-ribosyl)imidazole + hydrogencarbonate + ATP = 5-carboxyamino-1-(5-phospho-D-ribosyl)imidazole + ADP + phosphate + 2 H(+) [RHEA:19317]
  Function: Catalyzes the ATP-dependent conversion of 5-aminoimidazole ribonucleotide (AIR) and HCO(3)(-) to N5-carboxyaminoimidazole ribonucleotide (N5-CAIR).
  Evidence for the pathway: by sequence model
Step 2 of 2: N5-carboxyaminoimidazole ribonucleotide mutase, gene purE (BSU06420), UniProt P12044, EC 5.4.99.18
  5-carboxyamino-1-(5-phospho-D-ribosyl)imidazole + H(+) = 5-amino-1-(5-phospho-D-ribosyl)imidazole-4-carboxylate [RHEA:13193]
  Evidence for the pathway: by sequence model

Sub-pathway: 5-amino-1-(5-phospho-D-ribosyl)imidazole-4-carboxamide from 5-amino-1-(5-phospho-D-ribosyl)imidazole-4-carboxylate
Step 1 of 2: Phosphoribosylaminoimidazole-succinocarboxamide synthase, gene purC (BSU06450), UniProt P12046, EC 6.3.2.6
  5-amino-1-(5-phospho-D-ribosyl)imidazole-4-carboxylate + L-aspartate + ATP = (2S)-2-[5-amino-1-(5-phospho-beta-D-ribosyl)imidazole-4-carboxamido]succinate + ADP + phosphate + 2 H(+) [RHEA:22628]
Step 2 of 2: Adenylosuccinate lyase, gene purB (BSU06440), UniProt P12047, EC 4.3.2.2
  N(6)-(1,2-dicarboxyethyl)-AMP => fumarate + AMP [RHEA:16853] PMID:15182182
  (2S)-2-[5-amino-1-(5-phospho-beta-D-ribosyl)imidazole-4-carboxamido]succinate => 5-amino-1-(5-phospho-beta-D-ribosyl)imidazole-4-carboxamide + fumarate [RHEA:23920] PMID:15182182

Sub-pathway: 5-formamido-1-(5-phospho-D-ribosyl)imidazole-4-carboxamide from 5-amino-1-(5-phospho-D-ribosyl)imidazole-4-carboxamide (10-formyl THF route)
Step 1 of 1: Bifunctional purine biosynthesis protein PurH, gene purH (BSU06520), UniProt P12048, EC 2.1.2.3, 3.5.4.10
  (6R)-10-formyltetrahydrofolate + 5-amino-1-(5-phospho-beta-D-ribosyl)imidazole-4-carboxamide = 5-formamido-1-(5-phospho-D-ribosyl)imidazole-4-carboxamide + (6S)-5,6,7,8-tetrahydrofolate [RHEA:22192]
  IMP + H2O = 5-formamido-1-(5-phospho-D-ribosyl)imidazole-4-carboxamide [RHEA:18445]
  Evidence for the pathway: by sequence model

Sub-pathway: IMP from 5-formamido-1-(5-phospho-D-ribosyl)imidazole-4-carboxamide
Step 1 of 1: Bifunctional purine biosynthesis protein PurH, gene purH (BSU06520), UniProt P12048, EC 2.1.2.3, 3.5.4.10
  (6R)-10-formyltetrahydrofolate + 5-amino-1-(5-phospho-beta-D-ribosyl)imidazole-4-carboxamide = 5-formamido-1-(5-phospho-D-ribosyl)imidazole-4-carboxamide + (6S)-5,6,7,8-tetrahydrofolate [RHEA:22192]
  IMP + H2O = 5-formamido-1-(5-phospho-D-ribosyl)imidazole-4-carboxamide [RHEA:18445]
  Evidence for the pathway: by sequence model

Sub-pathway: formate from 10-formyl-5,6,7,8-tetrahydrofolate
Step 1 of 1: Formyltetrahydrofolate deformylase, gene purU (BSU13110), UniProt O34990, EC 3.5.1.10
  (6R)-10-formyltetrahydrofolate + H2O = (6S)-5,6,7,8-tetrahydrofolate + formate + H(+) [RHEA:19833]
  Function: Catalyzes the hydrolysis of 10-formyltetrahydrofolate (formyl-FH4) to formate and tetrahydrofolate (FH4).
  Evidence for the pathway: by sequence model
